# Beloxamide (USAN/INN)
KEGG drug D03070

Properties:
* Formula: C18H21NO2
* Exact mass: 283.1572
* Mol weight: 283.36

Efficacy:
* Antidyslipidemia (hyperlipoproteinemic)

Cross-references:
* CAS: 15256-58-3
* PubChem: 17397225
* ChEBI: 177588
* LigandBox: D03070
* NIKKAJI: J8.536G
